VEGFC (vascular endothelial growth factor C)
Signalling relations curated in SPIKE. Organism: Homo sapiens.

Upstream: TLX1 regulates (effect not stated) VEGFC by transcription regulation [Brendolan 2005, PMID 15944191]